CENPA (Homo sapiens): relations recorded in PhosphoSitePlus

CENPA has its phosphorylation controlled by AURKA [PMID 11171370, 11756469, 14667408, 16916643, 17276342, 18243099 and 12 more]; AURKB [PMID 11171370, 11756469, 14667408, 16916643, 17276342, 18243099 and 12 more]; CDK1 [PMID 25556658, 28073008, 28760857, 34758320]; CDK2 [PMID 16674116, 18669648, 18707149, 19651622, 20097925, 20164059 and 25 more].
CENPA has its state changed by CDK1 [PMID 21878504, 21987589, 25556658, 28073008, 28760857, 34758320].